A KEGG ortholog group

Name of this ortholog: membrane fusion protein DevB
KEGG ortholog K25171
Symbol: devB

## Genes in model organisms
- Synechocystis sp. PCC 6803: ABC-transporter DevB homologue
